# Androst-5-ene-3beta,17beta,19-triol
KEGG compound C15097

## Properties
  Formula: C19H30O3
  Exact mass: 306.2195
  Mol weight: 306.4397

## Cross-references
  PubChem: 17396094
  ChEBI: 79616
  NIKKAJI: J2.792.703C
